BMP Pathway in Blood Vessel and Lymphatic Vessel Biology
The BMP Pathway in Blood Vessel and Lymphatic Vessel Biology. Ljuba C. Ponomarev, et al. Int J Mol Sci. 2021 Jun;22(12):6364. PMC8232321, F2

Overview of the different levels of BMP pathway fine-tuning. Circled numbers denote examples of levels of regulation of the signaling output. Cell–cell junctions are tight, adherence and gap junctions (details are provided in the text). Abbreviations: BMP: bone morphogenetic protein BMPER: BMP endothelial cell precursor-derived regulator; CoF: co-factors; P: Phosphorylation; ECM: extracellular matrix; Ephb2: Ephrin B2; Hey: hairy/enhancer-of-split related with YRPW motif protein; Jag: Jagged; MMP: Matrix metalloproteinases; SIP: SMAD interacting proteins; Tmem100: transmembrane protein 100; Vegf: vascular endothelial growth factor; Vegfr: VEGF receptor.

Text mining of the figure suggests these Homo sapiens genes: VEGFA, MAX, HEY1, TMEM100, JAG1, EFNB2, BMPER
Text mining of the figure suggests these Mus musculus genes: Smad4, Smad5, Smad1, Smad6, Smad7, Vegfa, Max, Hey1, Tmem100, Jag1, Efnb2, Bmper
